Pathway figure: Portion of the miRNA-augmented Regulation of lipolysis in adipocytes pathway
Paper: MICRORNA-AUGMENTED PATHWAYS (mirAP) AND THEIR APPLICATIONS TO PATHWAY ANALYSIS AND DISEASE SUBTYPING. DIANA DIAZ, et al. Pac Symp Biocomput. ;22:390-401. PMC5147738, F5
Candidate Homo sapiens genes, from OCR of the figure and alias matching: AKT3, PDE3B, PIK3R5, PIK3CA, MGLL, INSR, PNPLA2, ABHD5, INS, FABP4, PRKG2, LIPE
